Pathway figure: Biased agonism
Paper: Biased Agonism and Allosteric Modulation: Emerging Strategies for Developing New Class of β-Agonists for Obstructive Airway Diseases. Sushrut D. Shah, et al. Am J Respir Cell Mol Biol. 2025 Oct;73(4). PMC12499927, F2
Possible Homo sapiens genes, matched automatically to the figure's text: GAST, GALNS, PAGR1, APRT, MFAP1, PRKAR1A, PRKAR1B, PRKAR2A, PRKAR2B, PRKACA, PRKACB, PRKACG

Caption: Biased agonism. β2AR activation leads to two distinct signaling pathways: Gαs-G-protein mediated PKA activation and β-arrestin mediated internalization. (A) A balanced ligand activates both arms of the pathway equally. (B) A Gαs-biased ligand preferentially augments the Gαs arm of the pathway while (C) a β-arrestin-biased ligand preferentially augments β-arrestin-mediated signaling
